A compound

## Properties
  Formula: C8H8O2
  Exact mass: 136.0524
  Mol weight: 136.15

## Reactions
  2-Hydroxy-3-methylbenzalpyruvate + H2O <=> this compound + Pyruvate (R06913, EC 4.2.1.-)
  this compound + NAD+ + H2O <=> 3-Methylsalicylate + NADH + H+ (R06914, EC 1.2.1.-)

## Pathways
  Naphthalene degradation (map00626)
  Microbial metabolism in diverse environments (map01120)
  Degradation of aromatic compounds (map01220)

Name of this compound: 3-Methylsalicylaldehyde
KEGG compound C14087
Also called: 2-Hydroxy-3-methylbenzaldehyde

## Cross-references
  CAS: 824-42-0
  PubChem: 854323
  NIKKAJI: J526.376J
